Participants:
- dCTP [dCTP(4−)] (outside): CHEBI:61481; formula C9H12N3O13P3, charge -4; SMILES Nc1ccn([C@H]2C[C@H](O)[C@@H](COP(=O)([O-])OP(=O)([O-])OP(=O)([O-])[O-])O2)c(=O)n1
- UTP [UTP(4−)] (inside): CHEBI:46398; formula C9H11N2O15P3, charge -4; SMILES O=c1ccn([C@@H]2O[C@H](COP(=O)([O-])OP(=O)([O-])OP(=O)([O-])[O-])[C@@H](O)[C@H]2O)c(=O)[nH]1
- dCTP [dCTP(4−)] (inside): CHEBI:61481; formula C9H12N3O13P3, charge -4; SMILES Nc1ccn([C@H]2C[C@H](O)[C@@H](COP(=O)([O-])OP(=O)([O-])OP(=O)([O-])[O-])O2)c(=O)n1
- UTP [UTP(4−)] (outside): CHEBI:46398; formula C9H11N2O15P3, charge -4; SMILES O=c1ccn([C@@H]2O[C@H](COP(=O)([O-])OP(=O)([O-])OP(=O)([O-])[O-])[C@@H](O)[C@H]2O)c(=O)[nH]1
Reaction SMILES (left to right): NC1=NC(=O)N([C@H]2C[C@H](O)[C@@H](COP(=O)([O-])OP(=O)([O-])OP(=O)([O-])[O-])O2)C=C1.O=C1C=CN([C@@H]2O[C@H](COP(=O)([O-])OP(=O)([O-])OP(=O)([O-])[O-])[C@@H](O)[C@H]2O)C(=O)N1>>NC1=NC(=O)N([C@H]2C[C@H](O)[C@@H](COP(=O)([O-])OP(=O)([O-])OP(=O)([O-])[O-])O2)C=C1.O=C1C=CN([C@@H]2O[C@H](COP(=O)([O-])OP(=O)([O-])OP(=O)([O-])[O-])[C@@H](O)[C@H]2O)C(=O)N1
Status: approved, transport across a membrane, chemically balanced.

Enzymes curated in Swiss-Prot (3 proteins, 3 organisms):
- Homo sapiens (Human): SLC25A33, Solute carrier family 25 member 33 (Q9BSK2; experimental; PMID:25320081)
- Bos taurus (Bovine): SLC25A33, Solute carrier family 25 member 33 (Q1LZB3; by similarity)
- Mus musculus (Mouse): Slc25a33, Solute carrier family 25 member 33 (Q3TZX3; by similarity)

Literature: PMID:25320081

These participants make up RHEA:73539: dCTP(out) + UTP(in) = dCTP(in) + UTP(out)
